Pathway figure: The activation, amplification and regulation of the complement system
Paper: Complement factor H in host defense and immune evasion. Raffaella Parente, et al. Cell Mol Life Sci. 2017;74(9):1605-1624. PMC5378756, F1
Text mining of the figure suggests these Homo sapiens genes: CP, C3, FH, FHL1, C5
Text mining of the figure suggests these Mus musculus genes: Cp, ap, C3, fh, Fhl1, fd

Caption: The activation, amplification and regulation of the complement system. The complement system can be activated by three different pathways: the alternative pathway (AP), classical pathway (CP) and lectin pathway (LP). While the AP is constitutively active and undergoes a constant tick over, the CP and LP are triggered by antibody- and carbohydrate-mediated recognition mechanisms, respectively. Regardless of how this protein cascade is initiated, it is the AP that amplifies the complement system; e.g. if the AP C3 convertase is formed on an activator surface. All three pathways lead to the conversion of C3 into C3b, which can become covalently attached (via a thioester) to any nearby nucleophile (e.g., a hydroxyl or amine group on a surface); C3 cleavage releases the small protein fragment C3a, a potent anaphylatoxin. The remaining C3b can associate with factor B (FB), which is itself cleaved by factor D (FD). This forms the AP C3 convertase (i.e., C3bBb) where this is stabilized by factor P (FP). If this convertase is not deactivated then any free C3 in the vicinity will be converted into C3b and thus begins a positive feedback cycle, referred to as the amplification loop. If left to run unchecked, this will lead to the opsonization of the target surface (with C3b) and the formation of the AP C5 convertase (i.e., C3bBbC3b), which represents the initiation of the terminal pathway of complement and the subsequent formation of the membrane-attack complex (MAC) that can lead to lysis (e.g., of bacteria). Host cells have a number of cell surface proteins capable of down-regulating the complement cascade that can either dissociate the AP C3 convertase, known as decay acceleration activity, or act as cofactors for the proteolytic cleavage, by factor I (FI), to inactive C3b (iC3b). The soluble C3b-binding protein factor H (FH) can associate with host cells via the recognition of glycan markers of self and thereby down-regulate complement through its decay accelerating and cofactor activities. FH (and the truncated FHL-1 product of the CFH gene) can also recognize self markers on acellular structures such as the extracellular matrix, and in this context FH/FHL-1 are the only negative regulators of the complement AP pathway. Therefore, FH and FHL-1 have a pivotal role in the prevention of complement activation in host tissues. This schematic is modified from []
